4alpha-carboxy-5alpha-cholesta-8-en-3beta-ol (cpd25365) in ModelSEED biochemistry

formula C28H45O3, charge -1, mass 430.0; SMILES CC(C)CCC[C@@H](C)[C@H]1CC[C@H]2C3=C(CC[C@]12C)[C@@]1(C)CC[C@H](O)[C@@H](C(=O)[O-])[C@@H]1CC3; InChIKey RODBXVVNKJCWQR-GSQAGGHASA-M

Synonyms: (3beta,4alpha,5alpha)-3-hydroxycholest-8-ene-4-carboxylate; 4alpha-carboxy-5alpha-cholest-8-en-3beta-ol(1-); 4alpha-carboxy-5alpha-cholest-8-ene-3beta-ol

MetaCyc CPD-8619; ChEBI 87055

Formed in:
- O2 + 4alpha-formyl-5alpha-cholesta-8-en-3beta-ol + NADH-P-OR-NOP <=> H2O + 4alpha-carboxy-5alpha-cholesta-8-en-3beta-ol + NAD-P-OR-NOP (rxn26868, EC 1.14.13.72)
- NADH + O2 + 4alpha-formyl-5alpha-cholesta-8-en-3beta-ol => H2O + NAD + 4alpha-carboxy-5alpha-cholesta-8-en-3beta-ol (rxn31027, EC 1.14.13.72)
- NADPH + O2 + 4alpha-formyl-5alpha-cholesta-8-en-3beta-ol => H2O + NADP + 4alpha-carboxy-5alpha-cholesta-8-en-3beta-ol (rxn31028, EC 1.14.13.72)
- 3 O2 + 2 H+ + 4alpha-methyl-cholesta-8-enol + 3 NADH-P-OR-NOP <=> 4 H2O + 4alpha-carboxy-5alpha-cholesta-8-en-3beta-ol + 3 NAD-P-OR-NOP (rxn37751, EC 1.14.13.72)
- 3 NADPH + 3 O2 + 2 H+ + 4alpha-methyl-cholesta-8-enol => 4 H2O + 3 NADP + 4alpha-carboxy-5alpha-cholesta-8-en-3beta-ol (rxn37752, EC 1.14.13.72)
- 3 NADH + 3 O2 + 2 H+ + 4alpha-methyl-cholesta-8-enol => 4 H2O + 3 NAD + 4alpha-carboxy-5alpha-cholesta-8-en-3beta-ol (rxn37753, EC 1.14.13.72)
- O2 + H+ + 4alpha-formyl-5alpha-cholesta-8-en-3beta-ol + 2 FERROCYTOCHROME-B5 <=> H2O + 4alpha-carboxy-5alpha-cholesta-8-en-3beta-ol + 2 FERRICYTOCHROME-B5 (rxn47822)
- 3 O2 + 5 H+ + 4alpha-methyl-cholesta-8-enol + 6 FERROCYTOCHROME-B5 <=> 4 H2O + 4alpha-carboxy-5alpha-cholesta-8-en-3beta-ol + 6 FERRICYTOCHROME-B5 (rxn48353)
- O2 + H+ + 4alpha-formyl-5alpha-cholesta-8-en-3beta-ol + 2 Fe(II)-[cytochrome b5] <=> H2O + 4alpha-carboxy-5alpha-cholesta-8-en-3beta-ol + 2 Fe(III)-[cytochrome b5] (rxn52358)
- 3 O2 + 5 H+ + 4alpha-methyl-cholesta-8-enol + 6 Fe(II)-[cytochrome b5] <=> 4 H2O + 4alpha-carboxy-5alpha-cholesta-8-en-3beta-ol + 6 Fe(III)-[cytochrome b5] (rxn55328)
Consumed in:
- 4alpha-carboxy-5alpha-cholesta-8-en-3beta-ol + NAD-P-OR-NOP <=> CO2 + 5alpha-cholesta-8-en-3-one + NADH-P-OR-NOP (rxn26877, EC 1.1.1.170)
- NADP + 4alpha-carboxy-5alpha-cholesta-8-en-3beta-ol <=> NADPH + CO2 + 5alpha-cholesta-8-en-3-one (rxn37499, EC 1.1.1.170)
- NAD + 4alpha-carboxy-5alpha-cholesta-8-en-3beta-ol <=> NADH + CO2 + 5alpha-cholesta-8-en-3-one (rxn37500, EC 1.1.1.170)